Regulon: SAM regulon
Species: Clostridium butyricum 5521
Database: RegPrecise 3
Biological process: Methionine biosynthesis
Effector: S-adenosylmethionine
Regulator family: RF00162
Regulog: SAM - Clostridiaceae
Regulator type: RNA regulatory element
Size: 7 genes in 4 operons
Method: comparative genomics reconstruction; positions are relative to the first gene's start codon

Regulated operons:
- metK. Element: TCTTATCAAGAGAGG... at -295 (score 91.1). Genes: metK (CBY_1316): S-adenosylmethionine synthetase (EC 2.5.1.6).
- metY. Element: TTTTATCAAGAAAGA... at -317 (score 79.6). Genes: metY (CBY_4078): O-acetylhomoserine sulfhydrylase (EC 2.5.1.49) / O-succinylhomoserine sulfhydrylase (EC 2.5.1.48).
- metQ5-metN5-metP5. Element: CAACTTATCAAGAGT... at -337 (score 90). Genes: metQ5 (CBY_2058): Methionine ABC transporter, substrate-binding component; metN5 (CBY_2057): Methionine ABC transporter, ATP-binding component; metP5 (CBY_2056): Methionine ABC transporter, permease component.
- msd-metH. Element: ACTTATCAAGAGTGG... at -289 (score 91.2). Genes: msd (CBY_0038): Methionine synthase activation domain (EC 2.1.1.13); metH (CBY_0039): 5-methyltetrahydrofolate--homocysteine methyltransferase (EC 2.1.1.13).
